Reaction: 2 a dipeptide (MNXM729062) = a tetrapeptide (MNXM740797) + H2O (WATER)
Mass and charge balanced.

The same reaction in each source database:
- MetaCyc: a tetrapeptide + H2O => 2 a dipeptide

Names: dipeptidyl-dipeptidase
EC numbers: 3.4.14.6 (dipeptidyl-dipeptidase)
Source identifiers: MetaCyc 3.4.14.6-RXN
MetaNetX MNXR115450
